ModelSEED biochemistry: compounds

Benz[c]acridine (cpd20595): formula C17H11N, charge 0, mass 229.0; SMILES c1ccc2nc3c(ccc4ccccc43)cc2c1; InChIKey OAPPEBNXKAKQGS-UHFFFAOYSA-N; synonyms 12-Azabenz[a]anthracene; KEGG C19338
Benzo[b]chrysene (cpd20596): formula C22H14, charge 0, mass 278.0; SMILES c1ccc2cc3c(ccc4c5ccccc5ccc34)cc2c1; InChIKey YYGRIGYJXSQDQB-UHFFFAOYSA-N; synonyms 1,2:6,7-Dibenzophenanthrene; KEGG C19339
Benzo[g]chrysene (cpd20597): formula C22H14, charge 0, mass 278.0; SMILES c1ccc2c(c1)ccc1c3ccccc3c3ccccc3c21; InChIKey JZOIZKBKSZMVRV-UHFFFAOYSA-N; KEGG C19340
Benzo[a]fluoranthene (cpd20598): formula C20H12, charge 0, mass 252.0; SMILES c1ccc2c(c1)-c1cccc3cc4ccccc4c-2c13; InChIKey OQDXASJSCOTNQS-UHFFFAOYSA-N; KEGG C19341
Benzo[ghi]fluoranthene (cpd20599): formula C18H10, charge 0, mass 226.0; SMILES c1cc2c3c(c1)ccc1ccc4cccc-2c4c13; InChIKey YEIHPPOCKIHUQJ-UHFFFAOYSA-N; synonyms 2,13-Benzofluoranthene; KEGG C19342
Benzo[a]fluorene (cpd20600): formula C17H12, charge 0, mass 216.0; SMILES c1ccc2c(c1)Cc1c-2ccc2ccccc12; InChIKey HKMTVMBEALTRRR-UHFFFAOYSA-N; synonyms 11H-Benzo[a]fluorene; KEGG C19343
Benzo[c]fluorene (cpd20601): formula C17H12, charge 0, mass 216.0; SMILES c1ccc2c(c1)Cc1ccc3ccccc3c1-2; InChIKey FRIJWEQBTIZQMD-UHFFFAOYSA-N; synonyms 7H-Benzo[c]fluorene; KEGG C19344
para-Benzoquinone dioxime (cpd20602): formula C6H6N2O2, charge 0, mass 138.0; SMILES O=Nc1ccc(NO)cc1; InChIKey DZCCLNYLUGNUKQ-UHFFFAOYSA-N; KEGG C19345
Benzoyl peroxide (cpd20603): formula C14H10O4, charge 0, mass 242.0; SMILES O=C(OOC(=O)c1ccccc1)c1ccccc1; InChIKey OMPJBNCRMGITSC-UHFFFAOYSA-N; KEGG C19346
Bis(1-aziridinyl)morpholinophosphine sulfide (cpd20604): formula C8H16N3OPS, charge 0, mass 233.0; SMILES S=P(N1CCOCC1)(N1CC1)N1CC1; InChIKey RQOLZRKNRJWASP-UHFFFAOYSA-N; KEGG C19347
1,2-Bis(chloromethoxy)ethane (cpd20605): formula C4H8Cl2O2, charge 0, mass 158.0; SMILES ClCOCCOCCl; InChIKey IDFLGSYEBJNWMK-UHFFFAOYSA-N; KEGG C19348
1,4-Bis(chloromethoxymethyl)benzene (cpd20606): formula C10H12Cl2O2, charge 0, mass 234.0; SMILES ClCOCc1ccc(COCCl)cc1; InChIKey BXIVHTWXKYBJEM-UHFFFAOYSA-N; KEGG C19349
Bis(2,3-epoxycyclopentyl)ether (cpd20607): formula C10H14O3, charge 0, mass 182.0; SMILES C1CC2OC2C1OC1CCC2OC12; InChIKey ADAHGVUHKDNLEB-UHFFFAOYSA-N; KEGG C19351
Brilliant Blue (cpd20608): formula C37H34N2Na2O9S3, charge 0; SMILES CCN(Cc1cccc(S(=O)(=O)[O-])c1)c1ccc(C(=C2C=CC(=[N+](CC)Cc3cccc(S(=O)(=O)[O-])c3)C=C2)c2ccccc2S(=O)(=O)[O-])cc1.[Na+].[Na+]; InChIKey SGHZXLIDFTYFHQ-UHFFFAOYSA-L; synonyms Brilliant Blue FCF, disodium salt; Brilliant blue FCF, disodium salt; Food blue No.1; KEGG C19352
Bromochloroacetonitrile (cpd20609): formula C2HBrClN, charge 0, mass 154.0; SMILES N#CC(Cl)Br; InChIKey BMWPPNAUMLRKML-UHFFFAOYSA-N; KEGG C19353
Bromoethane (cpd20610): formula C2H5Br, charge 0, mass 109.0; SMILES CCBr; InChIKey RDHPKYGYEGBMSE-UHFFFAOYSA-N; synonyms Ethyl bromide; KEGG C19354
2-Butoxyethanol (cpd20611): formula C6H14O2, charge 0, mass 118.0; SMILES CCCCOCCO; InChIKey POAOYUHQDCAZBD-UHFFFAOYSA-N; KEGG C19355
1-tert-Butoxy-2-propanol (cpd20612): formula C7H16O2, charge 0, mass 132.0; SMILES CC(O)COC(C)(C)C; InChIKey GQCZPFJGIXHZMB-UHFFFAOYSA-N; synonyms 1-(1,1-Dimethylethoxy)-2-propanol; Propylene glycol mono-t-buthyl ether; KEGG C19356
3-Carbethoxypsoralen (cpd20613): formula C14H10O5, charge 0, mass 258.0; SMILES CCOC(=O)c1cc2cc3ccoc3cc2oc1=O; InChIKey CFQAMEDTKHNQTP-UHFFFAOYSA-N; KEGG C19357
Carmoisine (cpd20614): formula C20H12N2Na2O7S2, charge 0; SMILES O=S(=O)([O-])c1ccc(/N=N/c2cc(S(=O)(=O)[O-])c3ccccc3c2O)c2ccccc12.[Na+].[Na+]; InChIKey YSVBPNGJESBVRM-ZPZFBZIMSA-L; synonyms Azorubin; C.I. Acid Red 14; KEGG C19358
Chloramine (cpd20615): formula H2ClN, charge 0, mass 51.0; SMILES NCl; InChIKey QDHHCQZDFGDHMP-UHFFFAOYSA-N; KEGG C19359
Chloroacetonitrile (cpd20616): formula C2H2ClN, charge 0, mass 75.0; SMILES N#CCCl; InChIKey RENMDAKOXSCIGH-UHFFFAOYSA-N; KEGG C19360
Chlorodifluoromethane (cpd20617): formula CHClF2, charge 0, mass 86.0; SMILES FC(F)Cl; InChIKey VOPWNXZWBYDODV-UHFFFAOYSA-N; KEGG C19361
Chlorofluoromethane (cpd20618): formula CH2ClF, charge 0, mass 68.0; SMILES FCCl; InChIKey XWCDCDSDNJVCLO-UHFFFAOYSA-N; KEGG C19362
3-Chloro-2-methylpropene (cpd20619): formula C4H7Cl, charge 0, mass 90.0; SMILES C=C(C)CCl; InChIKey OHXAOPZTJOUYKM-UHFFFAOYSA-N; KEGG C19363
4-Chloro-meta-phenylenediamine (cpd20621): formula C6H7ClN2, charge 0, mass 142.0; SMILES Nc1ccc(Cl)c(N)c1; InChIKey ZWUBBMDHSZDNTA-UHFFFAOYSA-N; synonyms 4-Chloro-1,3-benzenediamine; KEGG C19365
5-Chloro-ortho-toluidine (cpd20622): formula C7H8ClN, charge 0, mass 141.0; SMILES Cc1ccc(Cl)cc1N; InChIKey WRZOMWDJOLIVQP-UHFFFAOYSA-N; synonyms 5-Chloro-o-toluidine; KEGG C19366
2-Chloro-1,1,1-trifluoroethane (cpd20623): formula C2H2ClF3, charge 0, mass 118.0; SMILES FC(F)(F)CCl; InChIKey CYXIKYKBLDZZNW-UHFFFAOYSA-N; KEGG C19367
Chrysoidine (cpd20625): formula C12H12ClN4, charge -1; SMILES Nc1ccc(/N=N/c2ccccc2)c(N)c1.[Cl-]; InChIKey MCTQNEBFZMBRSQ-GEEYTBSJSA-M; KEGG C19369
CI Acid Orange 3 (cpd20626): formula C18H13N4NaO7S, charge 0; SMILES O=[N+]([O-])c1ccc(Nc2ccc(Nc3ccccc3)c(S(=O)(=O)[O-])c2)c([N+](=O)[O-])c1.[Na+]; InChIKey KKBFCPLWFWQNFB-UHFFFAOYSA-M; synonyms 2-Anilino-5-(2,4-dinitroanilino)-benzenesulfonic acid; C.I. Acid Orange 3; KEGG C19370
CI Acid Orange 20 (cpd20627): formula C16H11N2NaO4S, charge 0; SMILES O=S(=O)([O-])c1ccc(/N=N/c2ccc(O)c3ccccc23)cc1.[Na+]; InChIKey AZLXCBPKSXFMET-ZAGWXBKKSA-M; synonyms C.I. Acid Orange 20; KEGG C19371
CI Orange G (cpd20628): formula C16H10N2Na2O7S2, charge 0; SMILES O=S(=O)([O-])c1cc(S(=O)(=O)[O-])c2c(/N=N/c3ccccc3)c(O)ccc2c1.[Na+].[Na+]; InChIKey HSXUHWZMNJHFRV-QIKYXUGXSA-L; synonyms C.I. Orange G; KEGG C19372
CI Pigment Red 3 (cpd20629): formula C17H13N3O3, charge 0, mass 307.0; SMILES Cc1ccc(/N=N/c2c(O)ccc3ccccc23)c([N+](=O)[O-])c1; InChIKey ZLFVRXUOSPRRKQ-VHEBQXMUSA-N; synonyms C.I. Pigment Red 3; KEGG C19373
Cinnamyl anthranilate (cpd20630): formula C16H15NO2, charge 0, mass 253.0; SMILES Nc1ccccc1C(=O)OC/C=C/c1ccccc1; InChIKey GABQNAFEZZDSCM-RMKNXTFCSA-N; KEGG C19374
Coronene (cpd20631): formula C24H12, charge 0, mass 300.0; SMILES c1cc2ccc3ccc4ccc5ccc6ccc1c1c2c3c4c5c61; InChIKey VPUGDVKSAQVFFS-UHFFFAOYSA-N; KEGG C19375
meta-Cresidine (cpd20632): formula C8H11NO, charge 0, mass 137.0; SMILES COc1ccc(N)c(C)c1; InChIKey CDGNLUSBENXDGG-UHFFFAOYSA-N; synonyms 4-Methoxy-2-methyl-benzenamine; m-Cresidine; KEGG C19376
Crotonaldehyde (cpd20633): formula C4H6O, charge 0, mass 70.0; SMILES C/C=C/C=O; InChIKey MLUCVPSAIODCQM-NSCUHMNNSA-N; synonyms (2E)-but-2-enal; (E)-crotonaldehyde; 1-formylpropene; 2-Butenal; crotonal; methylpropenal; trans-2-butenal; KEGG C19377; MetaCyc CPD-23505; reaction: H2O + Crotonaldehyde + 2 Oxidized-ferredoxins <=> 3 H+ + 2-Butenoate + 2 Reduced-ferredoxins (rxn57969)
Cyclamate (cpd20634): formula C6H12NNaO3S, charge 0; SMILES O=S(=O)([O-])NC1CCCCC1.[Na+]; InChIKey UDIPTWFVPPPURJ-UHFFFAOYSA-M; synonyms Sodium cyclamate; KEGG C19378
Cyclochlorotine (cpd20635): formula C24H31Cl2N5O7, charge 0, mass 571.0; SMILES CC[C@@H]1NC(=O)[C@@H]2C(Cl)C(Cl)CN2C(=O)[C@H](CO)NC(=O)C[C@H](c2ccccc2)N[C@@H](CO)C(=O)NC1=O; InChIKey BVRQNGBSIAKFAI-LDZHDPLISA-N; KEGG C19379
4H-Cyclopenta[def]chrysene (cpd20636): formula C19H12, charge 0, mass 240.0; SMILES c1ccc2c(c1)cc1c3c2ccc2cccc(c23)C1; InChIKey GTDQLJVKXFXBMM-UHFFFAOYSA-N; KEGG C19380
5,6-Cyclopenteno-1,2-benzanthracene (cpd20637): formula C21H16, charge 0, mass 268.0; SMILES c1ccc2c(c1)ccc1cc3c4c(ccc3cc12)CCC4; InChIKey UWKBDVGBSYVECO-UHFFFAOYSA-N; synonyms 2,3-Dihydro-1H-benzo[a]cyclopent[h]anthracene; KEGG C19381
D and C Red No. 9 (cpd20638): formula C34H24BaCl2N4O8S2, charge 0; SMILES Cc1cc(/N=N/c2c(O)ccc3ccccc23)c(S(=O)(=O)[O-])cc1Cl.Cc1cc(/N=N/c2c(O)ccc3ccccc23)c(S(=O)(=O)[O-])cc1Cl.[Ba+2]; InChIKey POJOORKDYOPQLS-FFRZOONGSA-L; synonyms C.I. Pigment Red 53; KEGG C19382
Decabromodiphenyl oxide (cpd20639): formula C12Br10O, charge 0, mass 960.0; SMILES Brc1c(Br)c(Br)c(Oc2c(Br)c(Br)c(Br)c(Br)c2Br)c(Br)c1Br; InChIKey WHHGLZMJPXIBIX-UHFFFAOYSA-N; KEGG C19383
1,2-Diamino-4-nitrobenzene (cpd20640): formula C6H7N3O2, charge 0, mass 153.0; SMILES Nc1ccc([N+](=O)[O-])cc1N; InChIKey RAUWPNXIALNKQM-UHFFFAOYSA-N; KEGG C19384
1,4-Diamino-2-nitrobenzene (cpd20641): formula C6H7N3O2, charge 0, mass 153.0; SMILES Nc1ccc(N)c([N+](=O)[O-])c1; InChIKey HVHNMNGARPCGGD-UHFFFAOYSA-N; KEGG C19385
2,5-Diaminotoluene (cpd20642): formula C7H10N2, charge 0, mass 122.0; SMILES Cc1cc(N)ccc1N; InChIKey OBCSAIDCZQSFQH-UHFFFAOYSA-N; synonyms 2-Methyl-1,4-benzenediamine; KEGG C19386
Diazomethane (cpd20643): formula CH3N2, charge 1, mass 43.0; SMILES C=[N+]=N; InChIKey PAPCPTGMLUZOCK-UHFFFAOYSA-N; KEGG C19387
Dibenz[a,c]anthracene (cpd20644): formula C22H14, charge 0, mass 278.0; SMILES c1ccc2cc3c4ccccc4c4ccccc4c3cc2c1; InChIKey RAASUWZPTOJQAY-UHFFFAOYSA-N; synonyms Benzo[b]triphenylene; Benzotriphenylene; KEGG C19388
Dibenz[a,j]anthracene (cpd20645): formula C22H14, charge 0, mass 278.0; SMILES c1ccc2c(c1)ccc1cc3ccc4ccccc4c3cc12; InChIKey KLIHYVJAYWCEDM-UHFFFAOYSA-N; synonyms Dibenzo-1,2,7,8-anthracene; KEGG C19389
Dibenzo[a,e]fluoranthene (cpd20646): formula C24H14, charge 0, mass 302.0; SMILES c1ccc2c(c1)-c1cc3ccccc3c3cc4ccccc4c-2c13; InChIKey JHOWUOKQHJHGMU-UHFFFAOYSA-N; synonyms 2,3,5,6-Dibenzofluoranthene; KEGG C19390
13H-Dibenzo[a,g]fluorene (cpd20647): formula C21H14, charge 0, mass 266.0; SMILES c1ccc2c3c(ccc2c1)-c1c(ccc2ccccc12)C3; InChIKey QEHKXCNHQCUFRW-UHFFFAOYSA-N; KEGG C19391
Dibenzo[h,rst]pentaphene (cpd20648): formula C28H16, charge 0, mass 352.0; SMILES c1ccc2c(c1)cc1c3ccccc3c3cc4ccccc4c4ccc2c1c43; InChIKey LMNAZSSKDBUVFA-UHFFFAOYSA-N; KEGG C19392
Dibenzo[a,e]pyrene (cpd20649): formula C24H14, charge 0, mass 302.0; SMILES c1ccc2c(c1)cc1c3ccccc3c3cccc4ccc2c1c43; InChIKey KGHMWBNEMFNJFZ-UHFFFAOYSA-N; synonyms Naphtho[1,2,3,4-def]chrysene; KEGG C19393
Dibenzo[e,l]pyrene (cpd20650): formula C24H14, charge 0, mass 302.0; SMILES c1ccc2c(c1)c1cccc3c4ccccc4c4cccc2c4c13; InChIKey BMIAHKYKCHRGBA-UHFFFAOYSA-N; KEGG C19394
Dichloroacetonitrile (cpd20651): formula C2HCl2N, charge 0, mass 109.0; SMILES N#CC(Cl)Cl; InChIKey STZZWJCGRKXEFF-UHFFFAOYSA-N; KEGG C19395
Dibromoacetonitrile (cpd20652): formula C2HBr2N, charge 0, mass 199.0; SMILES N#CC(Br)Br; InChIKey NDSBDLSWTGLNQA-UHFFFAOYSA-N; KEGG C19396
1,3-Dichlorobenzene (cpd20653): formula C6H4Cl2, charge 0, mass 146.0; SMILES Clc1cccc(Cl)c1; InChIKey ZPQOPVIELGIULI-UHFFFAOYSA-N; synonyms m-dichlorobenzene; meta-Dichlorobenzene; meta-dichlorobenzene; KEGG C19397; MetaCyc CPD-10603; reaction: NADH + O2 + H+ + 1,3-Dichlorobenzene => NAD + 1,3-dichlorobenzene dihydrodiol (rxn25893)
trans-1,4-Dichlorobutene (cpd20654): formula C4H6Cl2, charge 0, mass 124.0; SMILES ClC/C=C/CCl; InChIKey FQDIANVAWVHZIR-OWOJBTEDSA-N; synonyms trans-1,4-Dichloro-2-butene; KEGG C19398
2,6-Dichloro-para-phenylenediamine (cpd20655): formula C6H6Cl2N2, charge 0, mass 176.0; SMILES Nc1cc(Cl)c(N)c(Cl)c1; InChIKey HQCHAOKWWKLXQH-UHFFFAOYSA-N; synonyms 2,6-Dichloro-1,4-benzenediamine; KEGG C19399
N,N'-Diethylthiourea (cpd20656): formula C5H12N2S, charge 0, mass 132.0; SMILES CCNC(=S)NCC; InChIKey FLVIGYVXZHLUHP-UHFFFAOYSA-N; synonyms 1,3-Diethyl-2-thiourea; KEGG C19400
Dihydroaceanthrylene (cpd20657): formula C16H12, charge 0, mass 204.0; SMILES c1ccc2c3c4c(cccc4cc2c1)CC3; InChIKey XTAHYROJKCXMOF-UHFFFAOYSA-N; synonyms 1,2-Dihydroaceanthrylene; KEGG C19401
Dimethoxane (cpd20658): formula C8H14O4, charge 0, mass 174.0; SMILES CC(=O)OC1CC(C)OC(C)O1; InChIKey PHMNXPYGVPEQSJ-UHFFFAOYSA-N; KEGG C19402
3,3'-Dimethoxybenzidine-4,4'-diisocyanate (cpd20659): formula C16H12N2O4, charge 0, mass 296.0; SMILES COc1cc(-c2ccc(N=C=O)c(OC)c2)ccc1N=C=O; InChIKey QZWKEPYTBWZJJA-UHFFFAOYSA-N; KEGG C19403
4,4'-Dimethylangelicin (cpd20660): formula C13H10O3, charge 0, mass 214.0; SMILES Cc1cc(=O)oc2c1ccc1occ(C)c12; InChIKey ZUOUYRRXKPHFSV-UHFFFAOYSA-N; KEGG C19404